SERPINA3: innate immunity interactions
Curated in InnateDB. Organism: Homo sapiens.

- Complex of 103 interactors (physical association). anti bait coimmunoprecipitation, peripheral blood, PMID 22278372
- GZMM interacts with SERPINA3 (physical association). comigration in sds page, PMID 15494398
- SERPINA3 interacts with ADAMTS4 (physical association). two hybrid, PMID 16099106